Lysine Metabolism in Escherichia coli 'BL21-Gold(DE3)pLysS AG'
Subsystem of iECBD_1354, a genome-scale metabolic model of Escherichia coli 'BL21-Gold(DE3)pLysS AG'. It holds 3 reactions and 3 genes.

1. Piperideine dehydrogenase, EC 1.5.1
   2 H2O + Nicotinamide adenine dinucleotide + Piperideine => 5-Aminopentanoate + H+ + Nicotinamide adenine dinucleotide - reduced  (cytosol)
   Genes: ECBD_0617

2. Glutarate-semialdehyde:NAD+ oxidoreductase, EC 1.2.1.20
   H2O + Nicotinamide adenine dinucleotide + 5-Oxopentanoate <=> Glutarate + 2 H+ + Nicotinamide adenine dinucleotide - reduced  (cytosol)
   Genes: ECBD_1058

3. Glutaryl-CoA synthetase, EC 6.2.1.6
   ATP + Coenzyme A + Glutarate => ADP + Glutaryl-CoA mitochondria + Phosphate  (cytosol)
   Genes: ECBD_2932